EC 3.2.2.27: uracil-DNA glycosylase (BRENDA) (part 4 of 6)

Schomacher, L.; Schuerer, K.A.; Ciirdaeva, E.; McDermott, P.; Chong, J.P.; Kramer, W.; Fritz, H.J. Archaeal DNA uracil repair via direct strand incision: A minimal system reconstituted from purified components (2010), DNA Repair, 9, 438-447.
Organisms: Methanothermobacter thermautotrophicus, Methanothermobacter thermautotrophicus DELTAH
Natural substrates and products: DNA uracil repair occurs ubiquitously throughout all existant life forms. Base excision repair is triggered by a uracil DNA glycosylase, UDG. The organism uniquely initiates DNA repair by direct strand incision next to the DNA-U residue, a reaction catalyzed by the DNA uridine endonuclease Mth212, detailed mechanism, overview [Methanothermobacter thermautotrophicus, Methanothermobacter thermautotrophicus DELTAH]
Localisation: nucleus [Methanothermobacter thermautotrophicus]
Variants: reconstitution of a minmal system from purified components of archaeal DNA uracil repair via direct strand incision, overview [Methanothermobacter thermautotrophicus]
Names used: the enzyme is a member of the UDG superfamily of enzymes [Methanothermobacter thermautotrophicus]; UDG [Methanothermobacter thermautotrophicus]

Skjeldam, H.K.; Kassahun, H.; Fensgard, O.; Sengupta, T.; Babaie, E.; Lindvall, J.M.; Arczewska, K.; Nilsen, H. Loss of Caenorhabditis elegans UNG-1 uracil-DNA glycosylase affects apoptosis in response to DNA damaging agents (2010), DNA Repair, 9, 861-870.
Organisms: Caenorhabditis elegans
Protein: gene ung-1
Substrates and products: the enzyme shows activity on double-stranded as well as single-stranded DNAs, the assay uses a 19mer oligodeoxyribonucleotide substrate containing a single uracil residue (5'-CATAAAGTGUAAAGCCTGG-3') and a guanine or adenine residue opposite uracil
Inhibitors (-): Ugi (a peptide inhibitor specific for UNG-family enzyme)
Function: physiological function (UNG-1 contributes to repair of ionizing radiation-induced DNA base damage in vivo)
Variants: an ung-1 mutant has reduced ability to repair uracil-containing DNA. Ung-1 mutants show altered levels of apoptotic cell corpses formed in response to DNA damaging agents and increased apoptosis in response to ionizing radiation. The phenotype is a consequence of compensatory transcriptomic shifts that modulate oxidative stress responses in the mutant and not an effect of reduced DNA damage signaling, overview. Attenuation of paraquat-induced apoptosis in ung-1 mutant results from modulation of stress-induced signaling pathways, overview
Subunits: x * 60000, recombinant N-terminally GST-tagged enzyme, SDS-PAGE, x * 32000, detagged enzyme, SDS-PAGE
Molecular weight: 32000 Da (x * 60000, recombinant N-terminally GST-tagged enzyme, SDS-PAGE, x * 32000, detagged enzyme, SDS-PAGE); 60000 Da (x * 60000, recombinant N-terminally GST-tagged enzyme, SDS-PAGE, x * 32000, detagged enzyme, SDS-PAGE)
pH optimum: 7.5 (assay at)
Temperature optimum: 37 °C (assay at)
Cloning: gene ung-1, expression of the N-terminally GST-tagged enzyme in Escherichia coli strain BL21 ung151 (ung::Tn10(Tet))
Purification: recombinant N-terminally GST-tagged enzyme from Escherichia coli strain BL21 ung151 (ung::Tn10(Tet)) by glutathione affinity chromatography, cleavage of the tag by thrombin and further purification by cationic exchange chromatography
Names used: the enzyme belongs to the UNG family of enzymes; UDG; UNG-1; uracil-DNA glycosylase

Kim, G.; Sun, Y.; Song, J.; Bae, H.; Kim, J.; Kwon, S. Properties of cold-active uracil-DNA glycosylase from Photobacterium aplysiae GMD509, and its PCR application for carryover contamination control (2009), Enzyme Microb. Technol., 44, 263-268.
Organisms: Photobacterium aplysiae, Photobacterium aplysiae GMD509
Protein: C1INF0 [Photobacterium aplysiae, Photobacterium aplysiae GMD509]
Specific activity: 6697 µmol/min/mg (purified recombinant UDG) [Photobacterium aplysiae]
pH optimum: 7.5 (assay at) [Photobacterium aplysiae]
pH range: 5.5-9 [Photobacterium aplysiae]
Temperature optimum: cold-active UDG [Photobacterium aplysiae]; 25-30 °C [Photobacterium aplysiae]
Thermal stability: 40 °C (UDG, half-life is 77 s) [Photobacterium aplysiae]; 50 °C (UDG, half-life is 33 s) [Photobacterium aplysiae]
Cloning: UDG expression in Escherichia coli strain BL21(DE3) [Photobacterium aplysiae]
Purification: recombinant UDG from Escherichia coli strain BL21(DE3) by heparin affinity chromatography and gel filtration [Photobacterium aplysiae]
Names used: UDG [Photobacterium aplysiae]

Knaevelsrud, I.; Slupphaug, G.; Leiros, I.; Matsuda, A.; Ruoff, P.; Bjelland, S. Opposite-base dependent excision of 5-formyluracil from DNA by hSMUG1 (2009), Int. J. Radiat. Biol., 85, 413-420.
Organisms: Homo sapiens
Natural substrates and products: hSMUG1 shows excision activity for 5-formyluracil, a major thymine lesion formed by ionizing radiation, opposite all normal bases in DNA
Substrates and products: fU-containing 10 nucleotide DNA sequence 5'-GGAGAfUCTCC-3' with opposing C, T, A, or G + H2O -> ?; excision of 5-formyluracil, fU, from fU-containing 10 nucleotide DNA sequence 5'-GGAGAfUCTCC-3'. Substrate-binding pocket of hSMUG1 and its interactions with uracil and fU, base-pairing properties of fU residues in DNA, structures, overview
KM: kinetic parameters for the opposite-base dependent excision of 5-formyluracil from DNA by hSMUG1
kcat: 0.0002-0.0003 s-1 for fU-containing 10 nucleotide DNA sequence 5'-GGAGAfUCTCC-3' with opposing C, T, A, or G (pH 7.5)
Subunits: homology modelling of the structure of hSMUG1
pH optimum: 7.5 (assay at)
Names used: single-strand-selective monofunctional uracil-DNA glycosylase; SMUG1; UNG2; uracil-N-glycosylase 2

Huang, H.; Stivers, J.T.; Greenberg, M.M. Competitive inhibition of uracil DNA glycosylase by a modified nucleotide whose triphosphate is a substrate for DNA polymerase (2009), J. Am. Chem. Soc., 131, 1344-1345.
Organisms: Escherichia coli, Homo sapiens
Protein: UNG (P13051) [Homo sapiens]
Inhibitors (-): 1'-cyano-2'-deoxyuridine [Escherichia coli, Homo sapiens]; DNA containing 1'-cyano-2'-deoxyuridine (CNdU, a UDG inhibitor whose respective nucleotide triphosphate is also a substrate for DNA polymerase) [Escherichia coli, Homo sapiens]
Ki: 0.0046 mM for 1'-cyano-2'-deoxyuridine [Escherichia coli]; 0.0138 mM for 1'-cyano-2'-deoxyuridine [Homo sapiens]; 0.1315 mM for DNA containing 1'-cyano-2'-deoxyuridine [Homo sapiens]; 0.2457 mM for DNA containing 1'-cyano-2'-deoxyuridine [Escherichia coli]
Names used: UDG [Escherichia coli, Homo sapiens]; uracil DNA glycosylase [Escherichia coli, Homo sapiens]

Wanner, R.M.; Castor, D.; Guethlein, C.; Boettger, E.C.; Springer, B.; Jiricny, J. The uracil DNA glycosylase UdgB of Mycobacterium smegmatis protects the organism from the mutagenic effects of cytosine and adenine deamination (2009), J. Bacteriol., 191, 6312-6319.
Organisms: Mycolicibacterium smegmatis
Protein: genes udgB and ung
Natural substrates and products: UdgB removes aberrant bases uracil, from deaminated cytosine, and hypoxanthine, from deaminated adenine, and 5-fluorouracil from DNA with high efficiency
Function: malfunction (thymidylate synthase inhibition leads to UDG-dependent cell death); physiological function (UdgB from Mycobacterium smegmatis protects this organism against mutagenesis associated with deamination of both cytosine and adenine. Together with Ung-type uracil glycosylase, UdgB also helps attenuate the cytotoxicity of the antimicrobial agent 5-fluorouracil)
Localisation: association of Ung with the replication fork
Variants: generation of udgB and ung knockout mutants by allelic replacement techniques. The general mutation frequency is increased in UDG knockout strains, frequencies of A:T to G:C mutations, which may arise through adenine deamination, in the udgB knockout mutant and in the double-knockout mutant are 10fold and 31fold higher that those in the wild-type strain, respectively, overview
Cloning: genes udgB and ung, phylogenetic analysis
Names used: UdgB; Ung-type uracil glycosylase; uracil DNA glycosylase

Bogani, F.; Chua, C.N.; Boehmer, P.E. Reconstitution of uracil DNA glycosylase-initiated base excision repair in Herpes simplex virus-1 (2009), J. Biol. Chem., 284, 16784-16790.
Organisms: Human alphaherpesvirus 1, Human alphaherpesvirus 1 HSV-1
Protein: HSV-1 [Human alphaherpesvirus 1, Human alphaherpesvirus 1 HSV-1]
Variants: reconstitution of a system with purified HSV-1 and human proteins that perform all the steps of uracil DNA glycosylase-initiated base excision repair in Herpes simplex virus-1, including HSV-1 uracil DNA glycosylase, UL2, product analysis, overview [Human alphaherpesvirus 1]
pH optimum: 7.5 (assay at) [Human alphaherpesvirus 1]
Temperature optimum: 37 °C (assay at) [Human alphaherpesvirus 1]
Cloning: HSV-1 UL2 expression in Escherichia coli as a thioredoxin fusion protein [Human alphaherpesvirus 1]
Purification: recombinant thioredoxin fusion HSV-1 UL2 protein to homogeneity from Escherichia coli [Human alphaherpesvirus 1]
Names used: UL2 [Human alphaherpesvirus 1]; uracil DNA glycosylase [Human alphaherpesvirus 1]

Jones, K.L.; Roche, M.; Gantier, M.P.; Begum, N.A.; Honjo, T.; Caradonna, S.; Williams, B.R.; Mak, J. X4 and R5 HIV-1 have distinct post-entry requirements for uracil DNA glycosylase during infection of primary cells (2010), J. Biol. Chem., 285, 18603-18614.
Organisms: Homo sapiens
Natural substrates and products: UNG2 of the human host is required by HIV-1 strain R5, but not by X4HIV, during the early stage of infection
Source tissue: HEK-293T cell (UNG2 is highly expressed in the human embryonic kidney cell line 293T); T-lymphocyte (low expression level of UNG2); TZM-bl cell (a HeLa-derived cell line)
Variants: siRNA knockdown of endogenous UNG2 in primary cells show that UNG2 is required for R5 but not X4HIV infection and that this requirement is bypassed when HIV enters the target cell via vesicular stomatitis virus envelope-glycoprotein-mediated endocytosis. siRNA knockdown of UNG2 in virus-producing primary cells leads to defective R5 HIV virions that are unable to complete viral cDNA synthesis, overview
Names used: UNG2; uracil DNA glycosylase

Bogani, F.; Corredeira, I.; Fernandez, V.; Sattler, U.; Rutvisuttinunt, W.; Defais, M.; Boehmer, P.E. Association between the herpes simplex virus-1 DNA polymerase and uracil DNA glycosylase (2010), J. Biol. Chem., 285, 27664-27672.
Organisms: Human alphaherpesvirus 1
Protein: HSV-1
Natural substrates and products: viral uracil DNA glycosylase, UL2, in conjunction with the HSV-1 DNA polymerase catalytic subunit, UL30, cellular AP endonuclease and DNA ligase IIIalpha/XRCC1, perform uracil-initiated base excision repair. UL30 exhibits apurinic/apyrimidinic and 5'-deoxyribose phosphate lyase activities. UL2 and UL30 co-localize to viral prereplicative sites. The interaction between HSV-1 proteins UL2 and Pol occurs in HSV-1 infected cells
Substrates and products: cleavage of oligonucleotide PBAZ7 which contains a U at position 17
Function: physiological function (base excision repair is required to maintain genome stability as a means to counter the accumulation of unusual bases and to protect from the loss of DNA bases)
Localisation: UL2 associates with the viral replisome. UL2 and the HSV-1 DNA polymerase catalytic subunit UL30 co-localize to viral prereplicative sites
pH optimum: 7.5 (assay at)
Temperature optimum: 37 °C (assay at)
Cloning: UL2 is cloned downstream of the CMV immediate-early promoter as a V5-tagged protein by inserting the UL2 open reading frame, amplified by PCR from HSV-1 strain KOS genomic DNA, into pcDNA3.1D/V5-His-TOPO, expression in Spodoptera frugiperda cells
Purification: recombinant UL2 from Spodoptera frugiperda cells by gel filtration and two different steps of anion exchange chromatography
Names used: UL2; uracil DNA glycosylase

Cole, H.A.; Tabor-Godwin, J.M.; Hayes, J.J. Uracil DNA glycosylase activity on nucleosomal DNA depends on rotational orientation of targets (2010), J. Biol. Chem., 285, 2876-2885.
Organisms: Escherichia coli
Protein: ung (P12295)
Substrates and products: preparation of a set of model nucleosome substrates, of 154mer DNA, in which single thymidine residues are replaced with uracil at specific locations and a second set of nucleosomes in which uracils are randomly substituted for all thymidines. UDG efficiently removes uracil from internal locations in the nucleosome where the DNA backbone is oriented away from the surface of the histone octamer, without significant disruption of histone-DNA interactions. However, uracils at sites oriented toward the histone octamer surface are excised at much slower rates, consistent with a mechanism requiring spontaneous DNA unwrapping from the nucleosome. In contrast to the nucleosome core, UDG activity on DNA outside the core DNA region is similar to that of naked DNA, overview
Activators (+): uracil DNA glycosylase activity on nucleosomal DNA depends on rotational orientation of targets
Inhibitors (-): association of linker histone reduces activity of UDG at selected sites near where the globular domain of H1 is proposed to bind to the nucleosome as well as within the extra-core DNA
Names used: UDG; uracil DNA glycosylase

Cordoba-Canero, D.; Dubois, E.; Ariza, R.R.; Doutriaux, M.P.; Roldan-Arjona, T. Arabidopsis uracil DNA glycosylase (UNG) is required for base excision repair of uracil and increases plant sensitivity to 5-fluorouracil (2010), J. Biol. Chem., 285, 7475-7483.
Organisms: Arabidopsis thaliana
Natural substrates and products: AtUNG is the major UDG activity in Arabidopsis thaliana AtUNG excises uracil in vivo but generates toxic AP sites when processing abundant U:A pairs in dTTP-depleted cells
Substrates and products: AtUNG exhibits the narrow substrate specificity and single-stranded DNA preference, it is active on 5'-labeled 51mer oligonucleotide duplex containing a U:G mispair. AtUNG is significantly more active on U:G mispairs than on U:A pairs. The activity on U:T and U:C mispairs is slightly lower than on U:G, but higher than on U:A pairs
Localisation: nucleus
Variants: D173F (site-directed mutagenesis); D173R (site-directed mutagenesis); the Arabidopsis mutant line GK-440E07 harbors a T-DNA insertion in the AtUNG gene. AtUNG-deficient plants do not display any apparent phenotype, but show increased resistance to 5-fluorouracil. The resistance of atung-/- mutants to 5-FU is accompanied by the accumulation of uracil residues in DNA
pH optimum: 7-8 (assay at)
Temperature optimum: 30-37 °C (assay at)
Cloning: expression of wild-type and mutant His-tagged enzymes in Escherichia coli strain BL21 (DE3) ung-151
Purification: recombinant wild-type and mutant His-tagged enzymes from Escherichia coli strain BL21 (DE3) ung-151 by nickel affinity chromatography
Names used: AtUng is a plant member of the family-1 of UDGs typified by Escherichia coli Ung; UNG; uracil DNA glycosylase

Strang, B.L.; Coen, D.M. Interaction of the human cytomegalovirus uracil DNA glycosylase UL114 with the viral DNA polymerase catalytic subunit UL54 (2010), J. Gen. Virol., 91, 2029-2033.
Organisms: Human betaherpesvirus 5
Protein: HCMV
Natural substrates and products: UL114 and DNA polymerase catalytic subunit UL54 act in concert during base excision repair of the viral genome
Substrates and products: direct UL114-UL54 interaction. The UL54 carboxyl terminus is not required for UL54-UL114 interaction, but for UL114-UL44 interaction, overview
Cloning: expression of FLAG-tagged, His-tagged, or GST-tagged UL114 in recombinant virus, in Escherichia coli, and in the yeast two hybrid system
Purification: viral DNA polymerase accessory subunit UL44 and the DNA polymerase catalytic subunit UL54 copurifiy with UL114 by immunoprecipitation
Names used: UL114; uracil DNA glycosylase

Zharkov, D.O.; Mechetin, G.V.; Nevinsky, G.A. Uracil-DNA glycosylase: Structural, thermodynamic and kinetic aspects of lesion search and recognition (2010), Mutat. Res., 685, 11-20.
Organisms: Escherichia coli, Homo sapiens
Natural substrates and products: uracil-DNA glycosylases are ubiquitously found enzymes that hydrolyze the N-glycosidic bond of deoxyuridine, generating from deamination of cytosine, in DNA, UNG enzymes specifically excise Ura bases from both double-stranded and single-stranded DNA with a slight preference for the latter substrate, and shows no activity against normal DNA bases or against uracil in RNA. As potentially mutagenic and deleterious for cell regulation, uracil must be removed from DNA [Escherichia coli, Homo sapiens]
Substrates and products: UNG hydrolyzes the N-glycosidic bond of deoxyuridine in DNA. It binds with appreciable affinity to any DNA, mainly due to the interactions with the charged backbone. Search for the lesion by UNG involves random sliding along DNA alternating with dissociation-association events and partial eversion of undamaged bases for initial sampling. DNA in the complex with UNG is highly distorted to allow the extrahelical recognition of uracil, mechanism of uracil search and recognition by UNG, overview [Escherichia coli]; UNG hydrolyzes the N-glycosidic bond of deoxyuridine in DNA. It binds with appreciable affinity to any DNA, mainly due to the interactions with the charged backbone. Search for the lesion by UNG involves random sliding along DNA alternating with dissociation-association events and partial eversion of undamaged bases for initial sampling. DNA in the complex with UNG is highly distorted to allow the extrahelical recognition of uracil, mechanism of uracil search and recognition by UNG, structure-function relationship, overview [Homo sapiens]
Inhibitors (-): 4-methylindole (4-methylindole is an adenine isostere incapable of hydrogen bonding, and its pair with Thy is inherently prone to spontaneous opening, structure of hUNGin a complex with DNA containing a Thy:4-methylindole pair, a DNA mimic, overview) [Homo sapiens]
KM: thermodynamics of UNG interactions with undamaged and damaged, e.g. 2'-deoxypseudouridine, substrates [Escherichia coli, Homo sapiens]
Localisation: mitochondrion (the hUNG1 isoform bears a mitochondrial leader peptide on its N-terminus and is imported into mitochondria) [Homo sapiens]; nucleus (hUNG2 isoform) [Homo sapiens]
Variants: UNG mutants with the set of bonds in the conserved 143GQ144 motif optimized for recognition of Cyt or Thy instead of Ura are able to excise normal pyrimidines from DNA and confer a spontaneous mutator phenotype to overexpressing Escherichia coli cells [Escherichia coli]
Subunits: the structural fold of UNG proteins is based on four beta-sheets sandwiched between two pairs of alpha-helices, the surface of the protein globule is traversed by a shallow and narrow positively charged groove, where substrate DNA binds. This groove harbors the enzyme's active site, which in turn contains a deep pocket that accommodates the uracil base, conformational change upon substrate binding, overall structure and conserved structural motifs, structure-function relationship, overview [Escherichia coli, Homo sapiens]
Cloning: human UNG gene produces two mRNA and two protein products due to alternative transcription initiation sites [Homo sapiens]
Names used: the enzyme belongs to the family I uracil-DNA glycosylases [Escherichia coli, Homo sapiens]; UNG [Escherichia coli, Homo sapiens]; uracil-DNA N-glycosylase [Escherichia coli, Homo sapiens]

Boesch, P.; Ibrahim, N.; Paulus, F.; Cosset, A.; Tarasenko, V.; Dietrich, A. Plant mitochondria possess a short-patch base excision DNA repair pathway (2009), Nucleic Acids Res., 37, 5690-5700.
Organisms: Arabidopsis thaliana
Protein: UNG (Q9LIH6)
Function: metabolism (UDG encoded by the At3g18 630 locus might be the first enzyme of the mitochondrial short-patch base excision repair pathway in Arabidopsis thaliana, overview)
Localisation: membrane; mitochondrion
pH optimum: 7.5 (assay at)
Names used: UDG

Fenard, D.; Houzet, L.; Bernard, E.; Tupin, A.; Brun, S.; Mougel, M.; Devaux, C.; Chazal, N.; Briant, L. Uracil DNA glycosylase 2 negatively regulates HIV-1 LTR transcription (2009), Nucleic Acids Res., 37, 6008-6018.
Organisms: Homo sapiens
Function: metabolism (UNG2 is a major determinant of the uracil base excision repair pathway, that undergoes rapid proteasome-dependent degradation following HIV-1 infection); physiological function (uracil DNA glycosylase 2 negatively regulates HIV-1 LTR transcription, and shows antiviral activity at the transcriptional level requiring the integrity of its catalytic domain, depletion of endogenous UNG2 promotes Tat-mediated LTR transcription, molecular mechanisms, overview)
Expression: down-regulated (depletion of endogenous UNG2 is proteasome-dependent and requires a direct interaction with HIV Vpr but not with integrase, different capacity between HIV-1 and HIV-2 to inhibit intracellular UNG2 expression)
Source tissue: CCRF-CEM cell; HEK-293T cell; HeLa LTRHIV-1-Luc cell
Cloning: overexpression of UNG2 inhibits HIV-1 replication
Names used: UNG2; uracil DNA glycosylase 2

Bharti, S.K.; Varshney, U. Analysis of the impact of a uracil DNA glycosylase attenuated in AP-DNA binding in maintenance of the genomic integrity in Escherichia coli (2010), Nucleic Acids Res., 38, 2291-2301.
Organisms: Escherichia coli
Protein: ung (P12295)
Substrates and products: Ung shows strict specificity for uracil excision activity
Inhibitors (-): Ugi (competitive binding to wild-type and mutant enzymes, overview)
Function: metabolism (uracil DNA glycosylase initiates the uracil excision repair pathway)
Variants: allelic exchange of ung with ung::kan, ungY66H:amp or ungY66W:amp alleles shows 5fold, 3.0fold, and 2.0fold, respectively, increase in mutation frequencies, widening of the substrate binding pocket can lead to aquirement of thymine DNA glycosylase activity, overview; Y66H (the mutant shows 170fold reduced uracil excision activity compared to the wild-type enzyme, but like the wild-type protein, it is susceptible to inhibition by uracil and AP-DNA); Y66W (the mutant shows 7fold reduced uracil excision activity compared to the wild-type enzyme, and lacks TDG activity. The Y66W protein is moderately compromised and attenuated in binding to AP-DNA. The Y66W mutant maintains strict specificity for uracil excision from DNA, but it is recalcitrant to inhibition by uracil and AP-DNA)
Subunits: modeling of thymine in the active site pocket of Ung, overview
Cloning: overexpression of wild-type and mutant enzymes in Escherichia coli strain BL21(DE3)
Names used: UNG; uracil DNA glycosylase

Visnes, T.; Doseth, B.; Pettersen, H.; Hagen, L.; Sousa, M.; Akbari, M.; Otterlei, M.; Kavli, B.; Slupphaug, G.; Krokan, H. Uracil in DNA and its processing by different DNA glycosylases (2009), Philos. Trans. R. Soc. Lond. B Biol. Sci., 364, 563-568.
Organisms: Homo sapiens, Mus musculus
Protein: mitochondrial UNG1 and nuclear UNG2 are both encoded by the UNG gene [Homo sapiens, Mus musculus]
Natural substrates and products: uracil in single-stranded DNA, resulting from incorporation of dUMP during replication and from spontaneous or enzymatic deamination of cytosine, causing U:A pairs or U:G mismatches, respectively, has to be removed by the enzyme. Nuclear UNG2 is apparently the sole contributor to the post-replicative repair of U:A lesions and to the removal of uracil from U:G contexts in immunoglobulin genes as part of somatic hypermutation and class-switch recombination processes in adaptive immunity. UNG2 and SMUG1 contribute to U:G repair. UNG2 is highly specific for uracil, SMUG1 also efficiently removes 5-hydroxymethyluracil [Mus musculus, Homo sapiens]
Substrates and products: SMUG1 binds tightly to AP sites and inhibits cleavage by AP-endonucleases [Homo sapiens]
Specific activity: low catalytic turnover of SMUG1 compared with UNG-type enzymes [Mus musculus, Homo sapiens]
Localisation: mitochondrion (isozyme UNG1) [Mus musculus, Homo sapiens]; nucleus (isozyme UNG2) [Mus musculus, Homo sapiens]
Source tissue: UNG2 is cell-cycle regulated with the highest protein level in early to mid-S-phase, in agreement with its role in the repair of incorporated uracils [Mus musculus, Homo sapiens]
Post-translational modification: phosphoprotein (UNG2 also undergoes sequential phosphorylations at Ser23, Thr60 and Ser64 during the cell cycle. Monophosphorylation at Ser23 in the G1/early S-phase apparently increases association with RPA and replicating chromatin and markedly increases the catalytic turnover number) [Mus musculus, Homo sapiens]
Variants: Ung knockout, Smug1 siRNA knockdown and Ung knockout/Smug1 knockdown mouse cells show that Smug1 and Ung2 are both required for the prevention of mutations and that their functions are not redundant [Mus musculus]
Cloning: when expressed in Escherichia coli cells, SMUG1 is unable to repair U:G mismatches induced by AID, inhibits proliferation and cannot reduce mutation rates, unlike UNG2 which alleviates the effects of AID [Homo sapiens]
Names used: SMUG1 [Homo sapiens]; UDG [Mus musculus, Homo sapiens]; UNG1 [Homo sapiens]; UNG2 [Homo sapiens]

Begum, N.A.; Stanlie, A.; Doi, T.; Sasaki, Y.; Jin, H.W.; Kim, Y.S.; Nagaoka, H.; Honjo, T. Further evidence for involvement of a noncanonical function of uracil DNA glycosylase in class switch recombination (2009), Proc. Natl. Acad. Sci. USA, 106, 2752-2757.
Organisms: Mus musculus
Natural substrates and products: deamination of cytosine in DNA leads to formation of uracil, which is removed by uracil DNA glycosylase, UNG. The N-terminus of UNG is required for class switch recombination activity, overview
Substrates and products: uracil DNA glycosylase uses single-stranded DNA substrate, a 5'-FITC-labeled oligonucleotide of 30mer with an internal single U residue
Inhibitors (-): Ugi (a specific peptide inhibitor of UNG, inhibits class switch recombination without reducing DNA cleavage of the switch region, confirming dispensability of UNG in DNA cleavage in class switch recombination)
Function: physiological function (involvement but dispensability of UNG in DNA cleavage in class switch recombination)
Variants: G87V (a SMUG1 mutant, the mutation affects the thymine expulsion); G87Y (a SMUG1 mutant, the mutation affects the thymine expulsion); H239L (a SMUG1 mutant, the mutation affects the stabilization of transition state); UNG deficiency reduces CSR efficiency to one tenth, but catalytically inactive mutants of UNG are fully proficient in CSR and several mutants at noncatalytic sites loose CSR activity. CSR activity by many UNG mutants critically depends on its N-terminal domain, irrespective of their enzymatic activities; N163D (a SMUG1 mutant, the mutation affects the substrate binding); N85A (a SMUG1 mutant, the mutation affects the H2O coordination)
Temperature optimum: 37 °C (assay at)
Names used: SMUG1; UNG; uracil DNA glycosylase

Ward, T.M.; Williams, M.V.; Traina-Dorge, V.; Gray, W.L. The Simian varicella virus uracil DNA glycosylase and dUTPase genes are expressed in vivo, but are non-essential for replication in cell culture (2009), Virus Res., 142, 78-84.
Organisms: Cercopithecine alphaherpesvirus 9, Cercopithecine alphaherpesvirus 9 SVV
Protein: SVV [Cercopithecine alphaherpesvirus 9, Cercopithecine alphaherpesvirus 9 SVV]
Substrates and products: enzyme substrate is uracil-labeled calf thymus DNA prepared by nick translation with dUTP [Cercopithecine alphaherpesvirus 9, Cercopithecine alphaherpesvirus 9 SVV]
Variants: construction of infectious SVV mutants defective in either dUTPase or UDG activity or both using recA assisted restriction endonuclease cleavage and a cosmid recombination system. The mutant lose their viral dUTPase and UDG enzymatic activity in infected CV-1 cells [Cercopithecine alphaherpesvirus 9]
pH optimum: 7.5 (assay at) [Cercopithecine alphaherpesvirus 9]
Temperature optimum: 37 °C (assay at) [Cercopithecine alphaherpesvirus 9]
Cloning: UDG DNA sequence determination and analysis [Cercopithecine alphaherpesvirus 9]
Application: the UDG mutant ight be useful as a varicella vaccine [Cercopithecine alphaherpesvirus 9]
Names used: UDG [Cercopithecine alphaherpesvirus 9]; uracil DNA glycosylase [Cercopithecine alphaherpesvirus 9]

Engstrom, L.; Partington, O.; David, S. An iron-sulfur cluster loop motif in the Archaeoglobus fulgidus uracil-DNA glycosylase mediates efficient uracil recognition and removal (2012), Biochemistry, 51, 5187-5197.
Organisms: Archaeoglobus fulgidus
Substrates and products: uracil-containing double-stranded DNA + H2O -> uracil + double-stranded DNA with abasic site (the rate of catalytic turnover (kcat), is higher with double-stranded substrate compared to single-stranded substrate (20/min versus 11/min), respectively. Catalytic efficiency is 3.5fold higher for single-stranded DNA due to the smaller Km-value); uracil-containing single-stranded DNA + H2O -> uracil + single-stranded DNA with abasic site (the rate of catalytic turnover (kcat), is higher with double-stranded substrate compared to single-stranded substrate (20/min versus 11/min), respectively. Catalytic efficiency is 3.5fold higher for single-stranded DNA due to the smaller Km-value)
KM: significantly different Km-values for the two substrates, with values of 70 nM for double-stranded DNA and 11 nM for single-stranded DNA; 0.000008 mM for uracil-containing single-stranded DNA (pH 7.5, 52°C, mutant enzyme K100A); 0.000011 mM for uracil-containing single-stranded DNA (pH 7.5, 52°C, wild-type enzyme); 0.000054 mM for uracil-containing double-stranded DNA (pH 7.5, 52°C, mutant enzyme K100A); 0.00007 mM for uracil-containing double-stranded DNA (pH 7.5, 52°C, wild-type enzyme)
kcat: rate constants of uracil excision determined for AFUDG and pseudo-FCL mutants using single-stranded uracil containing or double-stranded U:G base pair-containing substrates under single-turnover conditions; 0.18 s-1 for uracil-containing single-stranded DNA (pH 7.5, 52°C, wild-type enzyme); 0.27 s-1 for uracil-containing single-stranded DNA (pH 7.5, 52°C, mutant enzyme K100A); 0.33 s-1 for uracil-containing double-stranded DNA (pH 7.5, 52°C, wild-type enzyme); 0.85 s-1 for uracil-containing double-stranded DNA (pH 7.5, 52°C, mutant enzyme K100A)
kcat/KM: higher catalytic efficiency (kcat/Km) towards single-stranded DNA due to the smaller Km value; 4714 mM-1 s-1 for uracil-containing double-stranded DNA (pH 7.5, 52°C, wild-type enzyme); 15740 mM-1 s-1 for uracil-containing double-stranded DNA (pH 7.5, 52°C, mutant enzyme K100A); 16360 mM-1 s-1 for uracil-containing single-stranded DNA (pH 7.5, 52°C, wild-type enzyme); 33750 mM-1 s-1 for uracil-containing single-stranded DNA (pH 7.5, 52°C, mutant enzyme K100A)
Variants: C101A (absence of a fully coordinated [4Fe-4S]2+ cluster, loses considerable activity after incubation in assay buffer for two min, with about 20% of the original level of activity remaining); C85A (absence of a fully coordinated [4Fe-4S]2+ cluster, loses considerable activity after incubation in assay buffer for two min, with about 20% of the original level of activity remaining); K100A (absence of a fully coordinated [4Fe-4S]2+ cluster, 3fold and 2fold increase in catalytic efficiency (kcat/Km) for the mutant over wild-type enzyme for double-stranded and single-stranded substrates, respectively)
pH optimum: 7.5 (assay at)
Cloning: expression in Escherichia coli

Knavelsrud, I.; Moen, M.; Grosvik, K.; Haugland, G.; Birkeland, N.; Klungland, A.; Leiros, I.; Bjelland, S. The hyperthermophilic euryarchaeon Archaeoglobus fulgidus repairs uracil by single-nucleotide replacement (2010), J. Bacteriol., 192, 5755-5766.
Organisms: Archaeoglobus fulgidus
Protein: afung (O28007)
Substrates and products: uracil-mismatched double-stranded DNA + H2O -> uracil + double-stranded DNA with abasic site (the enzyme is the principal and probably only glycosylase in Aeroglobus fulgidus that removes uracil incorporated opposite adenine in DNA during replication. The enzyme excises uracil more efficiently when it is opposite guanine than when it is opposite adenine)
KM: 0.003 mM for uracil-mismatched double-stranded DNA (pH 7.5, 80°C, cell extract (wild-type enzyme)); 0.0087 mM for uracil-mismatched double-stranded DNA (pH 7.5, 80°C, recombinant enzyme)
kcat: 0.048 s-1 for uracil-mismatched double-stranded DNA (pH 7.5, 80°C, recombinant enzyme); 1.8 s-1 for uracil-mismatched double-stranded DNA (pH 7.5, 80°C, cell extract (wild-type enzyme))
kcat/KM: 5.5 mM-1 s-1 for uracil-mismatched double-stranded DNA (pH 7.5, 80°C, recombinant enzyme); 600 mM-1 s-1 for uracil-mismatched double-stranded DNA (pH 7.5, 80°C, cell extract (wild-type enzyme))
Subunits: x * 24600, SDS-PAGE
Molecular weight: 24600 Da (x * 24600, SDS-PAGE)
pH optimum: 7.5 (assay at)
Temperature optimum: 80 °C (assay at)
Names used: Afung protein